A KEGG ortholog group

The ortholog described above: 1,3-beta-glucanosyltransferase GAS2
KEGG ortholog K22833
Symbol: GAS2
EC: 2.4.1.-

Genes in model organisms
- Saccharomyces cerevisiae (budding yeast): GAS2
